Enzyme: imidazoleglycerol-phosphate dehydratase
EC 4.2.1.19
Class: Lyases > Carbon-oxygen lyases > Hydro-lyases
Systematic name: D-erythro-1-(imidazol-4-yl)glycerol-3-phosphate hydro-lyase [3-(imidazol-4-yl)-2-oxopropyl-phosphate-forming]
Also called: IGP dehydratase; D-erythro-1-(imidazol-4-yl)glycerol 3-phosphate hydro-lyase

## Reaction
* D-erythro-1-(imidazol-4-yl)glycerol 3-phosphate = 3-(imidazol-4-yl)-2-oxopropyl phosphate + H2O

## Reactions in KEGG
* D-erythro-1-(Imidazol-4-yl)glycerol 3-phosphate <=> 3-(Imidazol-4-yl)-2-oxopropyl phosphate + H2O (R03457)

## Substrates
* D-erythro-1-(imidazol-4-yl)glycerol 3-phosphate

## Products
* 3-(imidazol-4-yl)-2-oxopropyl phosphate; H2O

## Pathways
* Histidine metabolism (map00340)
* Metabolic pathways (map01100)
* Biosynthesis of secondary metabolites (map01110)

## Orthologs
* imidazoleglycerol-phosphate dehydratase (hisB, K01693): budding yeast HIS3; Arabidopsis IGPD, HISN5B
* imidazoleglycerol-phosphate dehydratase / histidinol-phosphatase (hisB, K01089): E. coli hisB

## History
* EC 4.2.1.19 created 1961

## References
* AMES BN. The biosynthesis of histidine; D-erythro-imidazoleglycerol phosphate dehydrase. J Biol Chem 228:131-43 (1957) PMID:13475302
